MAPK Pathways in S
Mitogen-Activated Protein Kinase Signaling in Plant-Interacting Fungi: Distinct Messages from Conserved Messengers. Louis-Philippe Hamel, et al. Plant Cell. 2012 Apr;24(4):1327-1351. PMC3398478, F1

MAPK Pathways in S. cerevisiae.Yeast cells rely on four MAPK cascades to regulate mating, invasive growth, cell integrity, and high osmolarity. Smk1 may be part of a fifth, yet undefined, pathway that regulates ascospore formation. Activation of MAPK cascades depends on transmembrane receptors that perceive extracellular cues and translate information to intracellular signaling components, including GTPases, GEFs, and PKs. Upstream regulators may be shared between distinct signaling pathways, and timely activation of a specific cascade must be tightly regulated. In some cases, signal specificity is achieved through the use of scaffolding proteins promoting interaction between suitable MAPK signaling components. Following activation, MAPKs phosphorylate an array of substrates, including TFs that induce a transcriptional shift controlling output responses. See text for more details on each signaling pathway. In light of this study, the acronym “Sce” (for S. cerevisiae) was added to the standard nomenclature of yeast MAPKs.

Automatic matches of the figure's words to Homo sapiens gene names (unchecked): MID2, CDC42, SOST, TF
